C1R (Homo sapiens): relations recorded in PhosphoSitePlus

C1R has its phosphorylation controlled by CSNK2A1 [PMID 8635594].